Confirmation of inhibitingTLR4/MyD88/NFKB Signalling Pathway by Duhuo Jisheng Decoction on Osteoarthritis: A Network Pharmacology Approach-Integrated Experimental Study
Confirmation of inhibitingTLR4/MyD88/NF-κB Signalling Pathway by Duhuo Jisheng Decoction on Osteoarthritis: A Network Pharmacology Approach-Integrated Experimental Study. Linglong Liu, et al. Front Pharmacol. 2021;12:784822. PMC8818874, F5

Gene pathway network for DHJSD activity against OA. Top 20 pathways was performed with degree according to the topological analysis for series 1(A), series 2(B) and series 3(C).

Candidate Homo sapiens genes, from OCR of the figure and alias matching: MMP2, MAPK8, ALOX5, CCND1, CASP8, BCL2L1, CDK2, STAT3, BAD, CCNB1, BAX, CDKN1A, CAT, MAPK1, IGFBP3, MYC, SELE, PLAT, MAPK14, PCNA, THBD, COL1A1, COL3A1, MAPK10, CYCS, RUNX2, CXCL10, SLC2A4, CDK4, LDLR, CHUK, MPO, PRKCB, PPARG, F3, PTGES, HK2, ALOX12, KDR, FOS, BIRC5, CCNA2, CCL2, CYP1A1, CXCL2, ADH1B, CHEK2, GSR, MGAM
Candidate Mus musculus genes, from OCR of the figure and alias matching: 1S, Mmp2, Mapk8, Alox5, Ccnd1, Casp8, Bcl2l1, Cdk2, Saa, Stat3, Bad, Ccnb1, Bax, Cdkn1a, Cat, Mapk1, Igfbp3, Myc, Sele, Plat, Mapk14, Pcna, Thbd, Col1a1, Col3a1, Mapk10, Cycs, Runx2, Cxcl10, Slc2a4, Cdk4, Ldlr, Chuk, Mpo, Prkcb, Pparg, F3, Ptges, Hk2, Alox12, Kdr, Fos, Birc5, Ccna2, Ccl2, Cyp1a1, Mmp9, Cxcl2, Chek2, Gsr, Mgam
